Organism: Schizosaccharomyces pombe (strain 972 / ATCC 24843) (Fission yeast)

Member: Galactokinase, gene gal1, UniProt Q9HDU2, EC 2.7.1.6
  alpha-D-galactose + ATP => alpha-D-galactose 1-phosphate + ADP + H(+) [RHEA:13553]
  Evidence for the pathway: by similarity
Member: Bifunctional protein gal10, gene gal10, UniProt Q9HDU3, EC 5.1.3.2, 5.1.3.3
  UDP-alpha-D-glucose = UDP-alpha-D-galactose [RHEA:22168]
  alpha-D-glucose = beta-D-glucose [RHEA:10264]
  Cofactors: NAD(+)
Member: Galactose-1-phosphate uridylyltransferase, gene gal7, UniProt Q9HDU5, EC 2.7.7.12
  alpha-D-galactose 1-phosphate + UDP-alpha-D-glucose = alpha-D-glucose 1-phosphate + UDP-alpha-D-galactose [RHEA:13989]
  Cofactors: Zn(2+)
Member: UDP-glucose 4-epimerase uge1, gene uge1, UniProt Q9Y7X5, EC 5.1.3.2
  UDP-alpha-D-glucose = UDP-alpha-D-galactose [RHEA:22168] PMID:19942659
  Cofactors: NAD(+)

Pathway: galactose metabolism (carbohydrate metabolism) in Schizosaccharomyces pombe (strain 972 / ATCC 24843) (Fission yeast).
